Cul7 (MGI:MGI:1913765)
Organism: Mus musculus
Type: Gene Ontology causal activity model

Annotated activities:
- Cul7 acts causally upstream of or within apoptotic process [PMID 12819136]
- Cul7 acts causally upstream of or within regulation of apoptotic process [PMID 12819136]
- Cul7 has protein binding; input Rbx1 [PMID 16880526]
- Cul7 has protein binding; input Fbxw8 [PMID 16880526]